Model for the regulation of sc in SMCs and neighboring epidermoblasts
Proneural gene self-stimulation in neural precursors: an essential mechanism for sense organ development that is regulated by Notch signaling. Joaquim Culí, et al. Genes Dev. 1998 Jul 1;12(13):2036-2047. PMC316959, F7

Model for the regulation of sc in SMCs and neighboring epidermoblasts. In all proneural cluster cells, including the emerging SMC, sc transcription is activated by prepattern genes acting on proneural cluster-specific enhancers (). This activation is largely independent of the N signaling pathway. Additionally in the SMC (left), the sc SMC-specific enhancer, by means of E boxes that bind Sc protein (as heterodimers with Da), promotes sc self-activation. The self-stimulatory loop also requires the unidentified activating factor Xα, which should bind to α boxes (NF-κB-like binding sites). The resulting increased Sc accumulation promotes strong activation of Dl in the SMC, which signals to the neighboring proneural cluster cells (right) and promotes in them the transcription of E(spl)-C genes. The E(spl)-C proteins prevent the sc self-stimulatory loop in these cells, which become epidermoblasts, by interacting with the Xα factor and, possibly, by complexing with Sc and Da proteins (). (DNA sites capable of binding E(spl) proteins, although dispensable, may facilitate or stabilize their interaction with the Xα factor.) As a consequence, the Sc concentration remains low and the inhibitory signaling through Dl to the SMC will be weak. The fact that E(spl)-C proteins in SMCs are undetectable () suggests the presence of a mechanism that reduces E(spl)-C transcription in SMCs. As proposed for dorsoventral boundary formation at the wing margin (), sequestering of N molecules by the high concentration of active Dl in the SMC may block reception of signaling from the surrounding cells. In addition, low levels of N activation in the SMC may be compatible with lack of E(spl)-C transcription, as small amounts of Su(H) activator can be titrated by the constitutive levels of the Hairless antagonist ().
